ART3: pathway-derived functional interactions
Reactome functional interaction network. Organism: Homo sapiens.

ART3 is acted on by [catalysis] GPLD1.